Increased, Intracellular Calcium overload leads to Decrease, Cardiac contractility
Key event relationship 3426, AOP-Wiki
Upstream event: Increased, Intracellular Calcium overload
Downstream event: Decrease, Cardiac contractility

Part of:
- Decreased Na/K ATPase activity leading to heart failure (AOP 556)
- Phosphodiesterase inhibition leading to heart failure (AOP 558)